BBSome-mediated cargo-targeting to cilium

Organism: Homo sapiens
Source: Reactome R-HSA-5620922; GO: cilium assembly (GO:0060271)

The BBSome is a stable complex consisting of 7 Bardet-Biedl proteins (BBS1, BBS2, BBS4, BBS5, BBS7, BBS8 - also known as TTC8- and BBS9) and BBIP10 that has roles in promoting IFT and trafficking proteins to the cilum (Blacque et al, 2004; Nachury et al, 2007; Loktev et al, 2008; Jin et al, 2010; reviewed in Sung and Leroux 2013). The BBSome is the primary effector of ARL6/BBS3, a small GTPase that binds the BBSome in complex with associated membrane proteins that are destined for the ciliary membrane (Jin et al, 2010; Nachury et al, 2007; Zhang et al, 2011; Seo et al, 2011). Components of the BBSome are enriched in TPR and beta-propeller motifs and are thought to form a linear coat on membranes that functions with ARL6 to target proteins to the cilium (Jin et al, 2010; reviewed in Nachury et al, 2010).
PMID: 22139371, 15231740, 20603001, 19081074, 19575670, 17574030, 24296415, 22072986

Parent pathway: Cargo trafficking to the periciliary membrane

Steps, following the curated links (steps without a link are placed after those that make their inputs):

Reaction 1: Formation of the BBSome
Inputs: BBS1 + BBS7 + TTC8 + BBS5 + BBIP1 + BBS9 + BBS2 + BBS4
Outputs: BBSome
Compartment: cytosol
Activators (+): BBS/CCT complex
The BBSome is a complex of 8 conserved proteins with roles in ciliary trafficking (Nachury et al, 2007; Loktev et al, 2008; reviewed in Nachury et al, 2010; Hsiao et al, 2012). Mutations in the BBS genes leads to Bardet-Biedl syndrome, a heterogeneous ciliopathy characterized by obesity, blindness, cystic kidney disease, retinitis pigmentosa, polydactyly, mental retardation, and renal failure in some cases (reviewed in Tobin and Beales, 2009). The BBSome is the primary effector of ARL6/BBS3, a small GTPase that recruits the BBSome and associated membrane proteins destined for the cilium to membranes (Jin et al, 2010; Nachury et al, 2007; Zhang et al, 2011; Seo et al 2011). The BBSome also interacts with the RAB8A guanine nucleotide exchange factor RAB3IP, and in this way promotes the recruitment of RAB8A to the cilium (Nachury et al, 2007). Components of the BBSome are enriched in beta propeller and TPR domains and have been shown to form linear arrays on liposomes (Jin et al, 2010). Where these arrays form, and how they contribute to ciliary targeting remains to be elucidated (Jin et al, 2010; reviewed in Nachury et al, 2010).
In mammalian cells, formation of the BBSome depends on a BBS/CCT complex that consists of MKKS/BBS6, BBS10, BBS12 and 6 members of the CCT/TRiC family of chaperonins. The BBS/CCT complex interacts with a subset of the BBSome protein and plays a role in the BBS7 stability, promoting the formation of an intermediate "BBSome core complex" (Seo et al, 2010; Jin et al, 2010; Zhang el al, 2012).
Where:
  BBSome = complex of BBS1, BBS7, TTC8, BBS5, BBIP1, BBS9, BBS2, BBS4
  BBS/CCT complex = complex of BBS12, CCT8, CCT4, MKKS, TCP1, CCT3, CCT5, CCT2, BBS10
PMID: 22139371, 22500027, 20603001, 23351793, 19081074, 19575670, 17574030, 19421068, 20080638, 22072986
Followed by: step 5

Reaction 2: ARL6:GTP and the BBSome bind ciliary cargo
Inputs: BBSome [cytosol] + ARL6:GTP [plasma membrane] + BBSome ciliary cargo [plasma membrane]
Outputs: ARL6:GTP:BBSome:ciliary cargo [plasma membrane]
ARL6 is a small GTPase that was also identified as BBS3, a gene that when mutated gives rise to the ciliopathy Bardet-Biedel syndrome (Chiang et al, 2004; Fan et al, 2004). In its GTP-bound form, membrane-associated ARL6 recruits the BBSome along with BBSome-associated cargo such as SSTR3, MHCR1 or SMO to the cilium (Jin et al, 2010; Zhang et al, 2011; Seo et al, 2011). Binding of IFT27 to the nucleotide-free form of ARL6 may also play a role in promoting the exit of the BBSome from the cilium (Liew et al, 2014). The BBSome, a complex consisting of BBS1, BBS2, BBS4, BBS5, BBS7, BBC9, TTC8/BBS8 and BBIP10 is thought to contribute to ciliary targeting, either by promoting budding of vesicles from the secretory pathway or through lateral diffusion of BBSome-enriched 'rafts' from the plasma membrane as indicated in this reaction (Jin et al, 2010; reviewed in Li et al, 2012; Sung and Leroux, 2013; Nachury et al, 2010). The interaction between the BBSome and ARL6 is mediated by the N-terminal B-propeller domain of BBSome component BBS1 (Jin et al, 2010). BBSome function is negatively regulated by LZTFL1, which forms a complex with the BBSome in the cytosol and inhibits its traffic to the cilium (Seo et al, 2011).
Where:
  ARL6:GTP = complex of ARL6, GTP
  BBSome ciliary cargo = any of SSTR3, SMO, MCHR1
  ARL6:GTP:BBSome:ciliary cargo = complex of BBSome, ARL6:GTP, BBSome ciliary cargo
PMID: 22139371, 15314642, 20603001, 25443296, 19575670, 15258860, 24296415, 22389062, 22072986
Followed by: step 3

Reaction 3: ARL6:GTP and the BBSome target cargo to the primary cilium
Inputs: ARL6:GTP:BBSome:ciliary cargo [plasma membrane]
Outputs: ARL6:GTP:BBSome:ciliary cargo [ciliary membrane]
Negative regulators: LZTFL1 oligomer:BBSome [cytosol]
ARL6:GTP and the BBSome complex are required for the ciliary accumulation of proteins such as SSTR3, MHRC1 and SMO (Zhang et al, 2011; Jin et al, 2010; Seo et al, 2011; reviewed in Nachury et al, 2010; Sung and Leroux, 2013). BBSome localization to the primary cilium is negatively regulated by LZTFL1, and ciliary accumulation of some BBSome cargo is increased by LZTFL1 depletion (Seo et al, 2011).
Where:
  LZTFL1 oligomer:BBSome = complex of LZTFL1 oligomer, BBSome
  LZTFL1 oligomer = complex of 2 LZTFL1
PMID: 22139371, 20603001, 19575670, 24296415, 22072986

Reaction 4: BBSome binds RAB3IP
Inputs: RAB3IP [cytosol] + BBSome [cytosol]
Outputs: RAB3IP:BBSome [ciliary basal body]
The BBS1 component of the BBSome complex binds RAB3IP, a GEF for the small GTPase RAB8A. RAB3IP is required for RAB8A to localize to the cilium, and depletion of RAB3IP compromises cilia formation (Nachury et al, 2007; Loktev et al, 2008). GTP-bound RAB8A may promote ciliogenesis by promoting the traffic of post-Golgi vesicles to the base of the cilium (Nachury et al, 2007; reviewed in Zerial and McBride, 2001; Ishikawa et al, 2011; Hsiao et al, 2012; Sung and Leroux, 2013).
Where:
  RAB3IP:BBSome = complex of RAB3IP, BBSome
PMID: 23351793, 19081074, 17574030, 11252952, 21427764, 24296415

Reaction 5: LZTFL1 binds the BBSome and prevents its traffic to the cilium
Inputs: LZTFL1 oligomer + BBSome
Outputs: LZTFL1 oligomer:BBSome
Compartment: cytosol
LZTFL1 was identified as a tumor suppressor and as a protein that interacts with components of the BBSome (Wei et al, 2010; Seo et al, 2011). LZTFL1 forms cytosolic complexes with the BBSome and negatively regulates its entry into the cilium without affecting the assembly or stability of the BBSome complex. Both the BBSome and LZTFL1 have been shown to regulate the localization of the Hh signaling protein SMO (Seo et al, 2011). A recent study suggests that LZTFL1 may additionally play a role in coordinating the interaction between the BBSome and the IFT B component IFT27 and in this way contribute to the traffic of Hh pathway proteins into and out of the cilium (Eguether et al, 2014).
PMID: 25446516, 20233871, 22072986

Members (23): ARL6, BBIP1, BBS1, BBS10, BBS12, BBS2, BBS4, BBS5, BBS7, BBS9, CCT2, CCT3, CCT4, CCT5, CCT8, LZTFL1, MCHR1, MKKS, RAB3IP, SMO, SSTR3, TCP1, TTC8